# 2-Naphthoyl-CoA + H2O <=> 2-Naphthoic acid + CoA
KEGG reaction R07881

[Equation]
2-Naphthoyl-CoA + H2O <=> 2-Naphthoic acid + CoA

[Compounds]
H2O (C00001, H2O)
CoA (C00010, C21H36N7O16P3S)
2-Naphthoic acid (C14101, C11H8O2)
2-Naphthoyl-CoA (C14120, C32H42N7O17P3S)

[Substrate-product pairs]
CoA / 2-Naphthoyl-CoA (RC00004)
2-Naphthoic acid / 2-Naphthoyl-CoA (RC00174)

[Pathways]
Naphthalene degradation (map00626)
Microbial metabolism in diverse environments (map01120)

[Enzymes]
(EC 2.8.3.-)

[Comment]
2-naphthoate CoA-transferase
